# nicotinic acetylcholine receptor α10 subunit
Class: ligand-gated ion channel
Family: Nicotinic acetylcholine receptors  (nACh)
Genes: human CHRNA10; mouse Chrna10; rat Chrna10

Ligands:
Approved drug: nicotine (antagonist, selective; human; α9α10)
α-bungarotoxin (antagonist, selective; human; α9α10)
α-conotoxin RgIA (antagonist, selective; human; α9α10)
RgIA4 (antagonist, selective; pIC50 8.8; human; α9α10; PMID 28223528)
RgIA4 (antagonist; pIC50 9.1; rat; α9α10; PMID 28223528)
[3H]methyllycaconitine (antagonist; pKd 8.1; human; α9α10)
muscarine (antagonist, selective; human; α9α10)
strychnine (antagonist, selective; human; α9α10)

Rank order of potency: α9α10: α-bungarotoxin > tropisetron = strychnine > tubocurarine (None)